EC 3.4.22.70: sortase A

Reaction catalysed:
- The enzyme catalyzes a cell wall sorting reaction in which a surface protein with a sorting signal containing a LPXTG motif is cleaved between the Thr and Gly residue. The resulting threonine carboxyl end of the protein is covalently attached to a pentaglycine cross-bridge of peptidoglycan
Comments:
- Belongs to peptidase family C60.
Class: Hydrolases (EC 3.-.-.-) > Acting on peptide bonds (peptidases) (EC 3.4.-.-) > Cysteine endopeptidases (EC 3.4.22.-)

Swiss-Prot proteins (3 in 2 organisms):
- Staphylococcus aureus (strain NCTC 8325 / PS 47): srtA (Q2FV99)
- Streptomyces coelicolor (strain ATCC BAA-471 / A3(2) / M145): srtE1 (Q9XA14), srtE2 (Q9XA15)
